Organism: Escherichia coli K-12 MG1655
General function: transcription, DNA-templated
Specific function: This protein is one of the repressors that regulate the expression of deoCABD genes, which encode nucleotide and deoxy ribonucleotide catabolizing enzymes. It also negatively regulates the expression of nupG (a transport protein) and tsx (a pore-forming protein). The inducer is deoxyribose-5-phosphate.

Gene Ontology
Function: bacterial-type RNA polymerase core promoter proximal region sequence-specific DNA binding; intracellular; negative regulation of DNA-templated transcription, initiation; sequence-specific DNA binding transcription factor activity; transcription, DNA-templated

Protein: Deoxyribose operon repressor (deoR, b0840, UniProt P0ACK5)